MNXR199446: reaction in the MetaNetX namespace

Reaction: [HypC/HypD dimer]-Fe-CO + 2 S-cyanate-L-cysteinyl residue = [HypCDE]-Fe(CO)(CN)2
Not balanced or not checked.
Compounds:
- [HypC/HypD dimer]-Fe-CO (MNXM1562923; metacycM:HypCD-Dimer-Fe-CO), CH2FeOS2*2, charge 2, SMILES [*]S~[Fe+2](~[C-]#[O+])~S[*]
- S-cyanate-L-cysteinyl residue (MNXM166790; chebi:139127), C4H4N2O2S*, charge -1, SMILES [*]N[C@@H](CSC#N)C(=O)[O-]
- [HypCDE]-Fe(CO)(CN)2 (MNXM1562925; metacycM:HypCDF-Fe-CO-CN2), C3H4FeN2OS2*2, charge 2, SMILES [*]S~[Fe+2](~[C-]#[O+])(~C#N)(~C#N)~S[*]

The same reaction in each source database:
- MetaCyc RXN-22648: 2 a [HypE hydrogenase maturation protein]-S-cyanyl-L-cysteine + [HypC/HypD dimer]-Fe-CO => [HypCDE]-Fe(CO)(CN)2
